References for The Magainin (Magainin) Family (TC 1.C.16)

Bechinger, B. (1997). Structure and functions of channel-forming peptides: magainins, cecropins, melittin and alamethicin. J. Membr. Biol. 156: 197-211.
Bechinger, B., M. Zasloff, and S.J. Opella. (1993). Structure and orientation of the antibiotic peptide magainin in membrane by solid-state nuclear magnetic resonance spectroscopy. Prot. Sci. 2: 2077-2084.
Han, M., Y. Mei, H. Khant, and S.J. Ludtke. (2009). Characterization of antibiotic peptide pores using cryo-EM and comparison to neutron scattering. Biophys. J. 97: 164-172.
Hara, T., Y. Mitani, K. Tanaka, N. Uematsu, A. Takakura, T. Tachi, H. Kodama, M. Kondo, H. Mori, A. Otaka, F. Nobutaka, and K. Matsuzaki. (2001). Heterodimer formation between the antimicrobial peptides magainin 2 and PGLa in lipid bilayers: a cross-linking study. Biochemistry. 40: 12395-12399.
Imura, Y., N. Choda, and K. Matsuzaki. (2008). Magainin 2 in action: distinct modes of membrane permeabilization in living bacterial and mammalian cells. Biophys. J. 95: 5757-5765.
Juhl, D.W., E. Glattard, C. Aisenbrey, and B. Bechinger. (2021). Antimicrobial peptides: mechanism of action and lipid-mediated synergistic interactions within membranes. Faraday Discuss. [Epub: Ahead of Print]
Kourie, J.I. and A.A. Shorthouse. (2000). Properties of cytotoxic peptide-formed ion channels. Am. J. Physiol. Cell Physiol. 278: C1063-C1087.
Matsuzaki, K. (1998). Magainins as paradigm for the mode of action of pore forming polypeptides. Biochim. Biophys. Acta 1376: 391-400.
Matsuzaki, K. (1999). Why and how are peptide-lipid interactions utilized for self-defense? Magainins and tachyplesins as archetypes. Biochim. Biophys. Acta 1462: 1-10.
Münster, C., A. Spaar, B. Bechinger, and T. Salditt. (2002). Magainin 2 in phospholipid bilayers: peptide orientation and lipid chain ordering studied by x-ray diffraction. Biochim. Biophys. Acta 1562: 37-44.
Nielsen, J.E., V.A. Bjørnestad, V. Pipich, H. Jenssen, and R. Lund. (2021). Beyond structural models for the mode of action: How natural antimicrobial peptides affect lipid transport. J Colloid Interface Sci 582: 793-802.
Nishida, M., Y. Imura, M. Yamamoto, S. Kobayashi, Y. Yano, and K. Matsuzaki. (2007). Interaction of a magainin-PGLa hybrid peptide with membranes: insight into the mechanism of synergism. Biochemistry. 46: 14284-14290.
Parvez, F., J.M. Alam, H. Dohra, and M. Yamazaki. (2018). Elementary processes of antimicrobial peptide PGLa-induced pore formation in lipid bilayers. Biochim. Biophys. Acta. Biomembr 1860: 2262-2271.
Pino-Angeles, A., J.M. Leveritt, 3rd, and T. Lazaridis. (2016). Pore Structure and Synergy in Antimicrobial Peptides of the Magainin Family. PLoS Comput Biol 12: e1004570.
Rocha-Roa, C., J.D. Orjuela, C. Leidy, P. Cossio, and C. Aponte-Santamaría. (2021). Cardiolipin prevents pore formation in phosphatidylglycerol bacterial membrane models. FEBS Lett. 595: 2701-2714.
Strandberg, E., D. Horn, S. Reißer, J. Zerweck, P. Wadhwani, and A.S. Ulrich. (2016). (2)H-NMR and MD Simulations Reveal Membrane-Bound Conformation of Magainin 2 and Its Synergy with PGLa. Biophys. J. 111: 2149-2161.
Tanphaichitr, N., N. Srakaew, R. Alonzi, W. Kiattiburut, K. Kongmanas, R. Zhi, W. Li, M. Baker, G. Wang, and D. Hickling. (2016). Potential Use of Antimicrobial Peptides as Vaginal Spermicides/Microbicides. Pharmaceuticals (Basel) 9:.
Ulmschneider, J.P. (2017). Charged Antimicrobial Peptides Can Translocate across Membranes without Forming Channel-like Pores. Biophys. J. 113: 73-81.
Volovik, M.V. and O.V. Batishchev. (2024). Membrane Activity of Melittin and Magainin-I at Low Peptide-to-Lipid Ratio: Different Types of Pores and Translocation Mechanisms. Biomolecules 14:.
Watanabe, H. and R. Kawano. (2016). Channel Current Analysis for Pore-forming Properties of an Antimicrobial Peptide, Magainin 1, Using the Droplet Contact Method. Anal Sci 32: 57-60.
Wieprecht, T., O. Apostolov, M. Beyermann, and J. Seelig. (2000). Membrane binding and pore formation of the antibacterial peptide PGLa: thermodynamic and mechanistic aspects. Biochemistry. 39: 442-452.